MNXR114501: 5'-triphospho-mRNA:GDP 5'-phosphopolyribonucleotidyltransferase [G(5')ppp-mRNA-forming]

Reaction: GDP (MNXM1103285) + 5'-Triphospho-[mRNA] (MNXM726825) = diphosphate (MNXM11) + G(5')pppPur-mRNA (MNXM92324)
Mass and charge balanced.
Compounds:
- GDP (MNXM1103285; chebi:58189), C10H12N5O11P2, charge -3, SMILES NC1=NC2=C(N=CN2[C@@H]2O[C@H](COP(=O)([O-])OP(=O)([O-])[O-])[C@@H](O)[C@H]2O)C(=O)N1
- 5'-Triphospho-[mRNA] (MNXM726825; keggC:C20864), C15H28O25P5*3, charge 0, SMILES [*][C@@H]1O[C@H](COP(=O)(O)O[C@H]2[C@@H](O)[C@H]([*])O[C@@H]2COP(=O)(O)O[C@H]2[C@@H](O)[C@H]([*])O[C@@H]2COP(=O)(O)OP(=O)(O)OP(=O)(O)O)[C@@H](O)[C@H]1O
- diphosphate (MNXM11; chebi:33019), HO7P2, charge -3, SMILES [H]OP(=O)([O-])OP(=O)([O-])[O-]
- G(5')pppPur-mRNA (MNXM92324; keggC:C02031), C25H39N5O29P5*3, charge 0, SMILES [*][C@@H]1O[C@H](COP(=O)(O)O[C@H]2[C@@H](O)[C@H]([*])O[C@@H]2COP(=O)(O)O[C@H]2[C@@H](O)[C@H]([*])O[C@@H]2COP(=O)(O)OP(=O)(O)OP(=O)(O)OC[C@H]2O[C@@H](N3C=NC4=C3N=C(N)NC4=O)[C@H](O)[C@@H]2O)[C@@H](O)[C@H]1O
EC numbers: 2.7.7.88 (GDP polyribonucleotidyltransferase)

The same reaction in each source database:
- KEGG R11203 (5'-triphospho-mRNA:GDP 5'-phosphopolyribonucleotidyltransferase [G(5')ppp-mRNA-forming]): 5'-Triphospho-[mRNA] + GDP <=> Diphosphate + G(5')pppPur-mRNA
